ochratoxin A
organism not stated, Comparative Toxicogenomics Database, MeSH C025589

Ochratoxin A results in decreased activity of protein:
- NFE2L2 (PMID 19414514)
- SP1 (PMID 21554934)

Ochratoxin A affects the localization of protein:
- HIF1A (PMID 21554934)

Ochratoxin A results in decreased expression of mRNA:
- SP1 (PMID 21554934)
